Kinetic measurements of one enzymatic reaction
Homo sapiens: taurochenodeoxycholate 6alpha-hydroxylase (EC 1.14.14.57), CYP3A4 (P08684). Source: Influence of lipophilicity on the interactions of hydroxy stilbenes with cytochrome P450 3A4 (PMID 15369802).
  - forward direction; rate law Michaelis-Menten; pH 7.4, 37 °C; kcat/Km(5,4'-Dihydroxy-3-O-methoxystilbene) 930 M^-1 s^-1, kcat 0.043 s^-1, concentration(unknown compound) 4.67e-08 M, concentration(5,4'-Dihydroxy-3-O-methoxystilbene) 5e-06 to 0.00015 M, Vmax 3e-13 ± 1.167e-14 mol/s, Km(5,4'-Dihydroxy-3-O-methoxystilbene) 4.6e-05 ± 4e-06 M

Reaction: H+ + NADPH + O2 + 5,4'-Dihydroxy-3-O-methoxystilbene <-> H2O + NADP+ + Trihydroxy-3-O-methoxystilbene (SABIO-RK)